Organism: Shewanella baltica (strain OS195)

Sub-pathway: acetyl-CoA from acetate
Step 1 of 2: Acetate kinase, gene ackA (Sbal195_2772), UniProt A9L605, EC 2.7.2.1
  acetate + ATP = acetyl phosphate + ADP [RHEA:11352]
  Cofactors: Mg(2+), Mn(2+)
  Location: Cytoplasm
  Evidence for the pathway: by sequence model

Pathway: acetyl-CoA biosynthesis (metabolic intermediate biosynthesis) in Shewanella baltica (strain OS195).
